(R)-canadine biosynthesis

Organisms with evidence: not recorded in this copy
Source: MetaCyc

Identifier: PWY-7522
Pathway class: Isoquinoline and Benzylisoquinoline Alkaloid Biosynthesis
Linked pathways: berberine -> berberine biosynthesis
Expected taxonomic range: Papaveraceae; Magnoliopsida
Expected taxonomic range: Papaveraceae; Magnoliopsida

Reaction steps:
1. berberine + NADPH => 7,8-dihydroberberine + NADP+ (RXN-15640)
   enzyme: berberine reductase, gene not recorded
2. 7,8-dihydroberberine + NADPH + H+ => (R)-canadine + NADP+ (RXN-15641)
   enzyme: 7,8-dihydroberberine reductase, gene not recorded
